EC 3.4.22.15: cathepsin L (BRENDA) (part 2 of 22)

Protein (continued):
- further papers [Hill 2009, Diederich 2008, Sevenich 2010, Coppini 2010, Song 2010, Huryn 2009, See 2009, Shimada 2010, Zheng 2009, Hsu 2009, Ueno 2009, Yamazaki 2010, Fortenberry 2010, Schilling 2009, Leto 2010, Visone 2009, Asaad 2009, Kishore Kumar 2010, Fei 2009, Almaguel 2010, Martinez 2010, Biswas 2009, Klose 2010, Xu 2009, Zeeuwen 2010]
- further papers [Wartmann 2010, Konjar 2010, Ceru 2010, Higgins 2010, Puchi 2010, Villa-Mancera 2011, Gibbons 2009, Hu 2010, Hood 2010, Lankelma 2010, Urbanelli 2010, Minokadeh 2010, Shah 2010, Dennemaerker 2010, Beinfeld 2009, Yamaguchi 2009, Yoshii 2009, Diederich 2009, Savalas 2011, Costa 2012, Hook 2012, Norbury 2011, Legowska 2014, Torkar 2013, Ramalho 2014]
- further papers [Steverding 2012, Wang 2013, Shivanna 2014]
- J2; Meloidogyne incognita [Shingles 2007]
- blue scad; Decapterus maruadsi [Zhong 2012]
- cathepsin L1 and L2; Schistosoma japonicum [Day 1995]
- infected with Anaplasma phagocytophilum; Homo sapiens [Thomas 2008]
- jumbo squid; Dosidicus gigas [Cardenas-Lopez 2009]
- novascularization is significantly impaired in cathepsin L-deficient mice; Mus musculus [Urbich 2005]
- ox; Bos taurus [Mason 1986a]
- patients with colorectal cancer; Homo sapiens [Sullivan 2009]
- patients with coronary heart disease; Homo sapiens [Liu 2009]
- silver carp; Hypophthalmichthys molitrix [Liu 2006b]
- strain RH; Toxoplasma gondii [Parussini 2010]
- A0A1S5WII4; Taenia solium [Leon-Janampa 2019]
- A5HJW4 (mud loach); Misgurnus mizolepis [Ahn 2010]
- B5G4Y8; Clonorchis sinensis [Li 2012, Ma 2019]
- cat-L1 (Q9XYL8); Fasciola gigantica [Meemon 2010]
- cat-L1H (Q6T857); Fasciola gigantica [Sansri 2013, Sansri 2015]
- CathL (B9UCR2); Helicoverpa armigera [Yang 2017]
- CATL (E5DHH4); Trypanosoma theileri [Rodrigues 2010]
- CatL (Q7Z0G9); Metapenaeus ensis [Hu 2007a]
- CatL1 (E4W4G9), catl2 (G9F9V4) (CatL1 (E4W4G9): isoform CATL-1; catl2 (G9F9V4): isoform CATL-2); Triatoma brasiliensis [Waniek 2012]
- CL3 (B3TM67); Fasciola hepatica [Hernandez Alvarez 2015]
- CPL (Q6DMN0) (strain RH); Toxoplasma gondii [Larson 2009]
- CtL (I6QMK7) (synonym Asterina pectinifera, starfisch); Patiria pectinifera [Lee 2012]
- CTSL (B5LVX4) (up-regulation of catfish cathepsin H and L transcripts during the early stage of Edwardsiella ictaluri infection); Ictalurus punctatus [Yeh 2009]
- CTSL (E1UJ48) (Italian Large White breed); Sus scrofa [Fontanesi 2010]
- Ctsl (P06797); Mus musculus [Beers 2003, Funkelstein 2008, Mihelic 2008]
- Ctsl (P07154); Rattus norvegicus [Anagli 2008]
- CTSL (P07711); Homo sapiens [Chowdhury 2002, Sever 2007, Fairhead 2008b, Irie 2008b, Irie 2008c, Fairhead 2008c, Mihelic 2008, Beavers 2008, Shenoy 2009, Shenoy 2011, Adams-Cioaba 2011, Pietra 2014, Tamhane 2016, Dana 2019, Parker 2015, Jefferson 2016, Pranjol 2019, Korenc 2015, Sosnowski 2016, Cao 2017, BRENDA reference 755110]
- CTSL (P07711) (procathepsin L); Homo sapiens [Fairhead 2008a]
- CTSL (Q9HBQ7); Homo sapiens [Sansanwal 2010]
- cwp84 (Q83UF3); Clostridioides difficile, Clostridioides difficile 79-685 [Janoir 2007, ChapetonMontes 2011]
- E3TGS2 (Chinese mitten crab); Eriocheir sinensis [Li 2010]
- G1EAS0; Cristaria plicata [Hu 2014]
- K7QTY9; Haliotis discus hannai [Shen 2015]
- LMXM_08_1070 (E9AMH6); Leishmania mexicana [de Sousa 2015]
- LOC100768693 (G3INC5); Cricetulus griseus [Luo 2019]
- Q6UB44 (cotton bollworm); Helicoverpa armigera [Liu 2006a]
- Q8IT42; Theromyzon tessulatum [Lefebvre 2008]
- rhodesain (Q95PM0); Trypanosoma brucei brucei, Trypanosoma brucei brucei 427, Trypanosoma brucei rhodesiense [Jefferson 2016]

References:
[Mason 1986a] Mason, R.W. Species variants of cathepsin L and their immunological identification (1986), Biochem. J., 240, 285-288.
[Day 1995] Day, S.R.; Dalton, J.P.; Clough, K.A.; Leonardo, L.; Tiu, W.U.; Brindley, P.J. Characterization and cloning of the cathepsin L proteinase of Schistosoma japonicum (1995), Biochem. Biophys. Res. Commun., 217, 1-9.
[Beers 2003] Beers, C.; Honey, K.; Fink, S.; Forbush, K.; Rudensky, A. Differential regulation of cathepsin S and cathepsin L in interferon gamma-treated macrophages (2003), J. Exp. Med., 197, 169-179.
[Chowdhury 2002] Chowdhury, S.F.; Sivaraman, J.; Wang, J.; Devanathan, G.; Lachance, P.; Qi, H.; Menard, R.; Lefebvre, J.; Konishi, Y.; Cygler, M.; Sulea, T.; Purisima, E.O. Design of noncovalent inhibitors of human cathepsin L. From the 96-residue proregion to optimized tripeptides (2002), J. Med. Chem., 45, 5321-5329.
[Urbich 2005] Urbich, C.; Heeschen, C.; Aicher, A.; Sasaki, K.; Bruhl, T.; Farhadi, MR.; Vajkoczy, P.; Hofmann, W.K.; Peters, C.; Pennacchio, L.A.; Abolmaali, N.D.; Chavakis, E.; Reinheckel, T.; Zeiher, A.M.; Dimmeler, S. Cathepsin L is required for endothelial progenitor cell-induced neovascularization (2005), Nat. Med., 11, 206-213.
[Anagli 2008] Anagli, J.; Abounit, K.; Stemmer, P.; Han, Y.; Allred, L.; Weinsheimer, S.; Movsisyan, A.; Seyfried, D. Effects of cathepsins B and L inhibition on postischemic protein alterations in the brain (2008), Biochem. Biophys. Res. Commun., 366, 86-91.
[Fairhead 2008a] Fairhead, M.; Kelly, S.M.; van der Walle, C.F. A heparin binding motif on the pro-domain of human procathepsin L mediates zymogen destabilization and activation (2008), Biochem. Biophys. Res. Commun., 366, 862-867.
[Hu 2007a] Hu, K.J.; Leung, P.C. Food digestion by cathepsin L and digestion-related rapid cell differentiation in shrimp hepatopancreas (2007), Comp. Biochem. Physiol. B, 146, 69-80.
[Shingles 2007] Shingles, J.; Lilley, C.J.; Atkinson, H.J.; Urwin, P.E. Meloidogyne incognita: molecular and biochemical characterisation of a cathepsin L cysteine proteinase and the effect on parasitism following RNAi (2007), Exp. Parasitol., 115, 114-120.
[Liu 2006a] Liu, J.; Shi, G.P.; Zhang, W.Q.; Zhang, G.R.; Xu, W.H. Cathepsin L function in insect moulting: molecular cloning and functional analysis in cotton bollworm, Helicoverpa armigera (2006), Insect Mol. Biol., 15, 823-834.
[Liu 2006b] Liu, H.; Yin, L.; Zhang, N.; Li, S.; Ma, C. Purification and characterization of cathepsin L from the muscle of silver carp (Hypophthalmichthys molitrix) (2006), J. Agric. Food Chem., 54, 9584-9591.
[Sever 2007] Sever, S.; Altintas, M.M.; Nankoe, S.R.; Moeller, C.C.; Ko, D.; Wei, C.; Henderson, J.; del Re, E.C.; Hsing, L.; Erickson, A.; Cohen, C.D.; Kretzler, M.; Kerjaschki, D.; Rudensky, A.; Nikolic, B.; Reiser, J. Proteolytic processing of dynamin by cytoplasmic cathepsin L is a mechanism for proteinuric kidney disease (2007), J. Clin. Invest., 117, 2095-2104.
[Funkelstein 2008] Funkelstein, L.; Toneff, T.; Hwang, S.R.; Reinheckel, T.; Peters, C.; Hook, V. Cathepsin L participates in the production of neuropeptide Y in secretory vesicles, demonstrated by protease gene knockout and expression (2008), J. Neurochem., 106, 384-391.
[Fairhead 2008b] Fairhead, M.; van der Walle, C.F. The heavy-light chain loop of human cathepsin-L modulates its activity and stability (2008), Protein Pept. Lett., 15, 47-53.
[Liu 2009] Liu, Y.; Li, X.; Peng, D.; Tan, Z.; Liu, H.; Qing, Y.; Xue, Y.; Shi, G.P. Usefulness of serum cathepsin L as an independent biomarker in patients with coronary heart disease (2009), Am. J. Cardiol., 103, 476-481.
[Irie 2008b] Irie, O.; Yokokawa, F.; Ehara, T.; Iwasaki, A.; Iwaki, Y.; Hitomi, Y.; Konishi, K.; Kishida, M.; Toyao, A.; Masuya, K.; Gunji, H.; Sakaki, J.; Iwasaki, G.; Hirao, H.; Kanazawa, T.; Tanabe, K.; Kosaka, T.; Hart, T.W.; Hallett, A. 4-Amino-2-cyanopyrimidines: novel scaffold for nonpeptidic cathepsin S inhibitors (2008), Bioorg. Med. Chem. Lett., 18, 4642-4646.
[Irie 2008c] Irie, O.; Kosaka, T.; Kishida, M.; Sakaki, J.; Masuya, K.; Konishi, K.; Yokokawa, F.; Ehara, T.; Iwasaki, A.; Iwaki, Y.; Hitomi, Y.; Toyao, A.; Gunji, H.; Teno, N.; Iwasaki, G.; Hirao, H.; Kanazawa, T.; Tanabe, K.; Hiestand, P.C.; Malcangio, M.; Fox, A.J.; Bevan, S.J.; Yaqoob, M.; Culshaw, A.J.; Hart, T.W.; Hallet, A. Overcoming hERG issues for brain-penetrating cathepsin S inhibitors: 2-cyanopyrimidines. Part 2 (2008), Bioorg. Med. Chem. Lett., 18, 5280-5284.
[Fairhead 2008c] Fairhead, M.; Johnson, K.A.; Kowatz, T.; McMahon, S.A.; Carter, L.G.; Oke, M.; Liu, H.; Naismith, J.H.; van der Walle, C.F. Crystal structure and silica condensing activities of silicatein alpha-cathepsin L chimeras (2008), Chem. Commun. (Camb. ), 15, 1765-1767.
[Lefebvre 2008] Lefebvre, C.; Vandenbulcke, F.; Bocquet, B.; Tasiemski, A.; Desmons, A.; Verstraete, M.; Salzet, M.; Cocquerelle, C. Cathepsin L and cystatin B gene expression discriminates immune coelomic cells in the leech Theromyzon tessulatum (2008), Dev. Comp. Immunol., 32, 795-807.
[Yeh 2009] Yeh, H.Y.; Klesius, P.H. Channel catfish, Ictalurus punctatus, cysteine proteinases: cloning, characterisation and expression of cathepsin H and L (2009), Fish Shellfish Immunol., 26, 332-338.
[Thomas 2008] Thomas, V.; Samanta, S.; Fikrig, E. Anaplasma phagocytophilum increases cathepsin L activity, thereby globally influencing neutrophil function (2008), Infect. Immun., 76, 4905-4912.
[Sullivan 2009] Sullivan, S.; Tosetto, M.; Kevans, D.; Coss, A.; Wang, L.; ODonoghue, D.; Hyland, J.; Sheahan, K.; Mulcahy, H.; OSullivan, J. Localization of nuclear cathepsin L and its association with disease progression and poor outcome in colorectal cancer (2009), Int. J. Cancer, 125, 54-61.
[Mihelic 2008] Mihelic, M.; Dobersek, A.; Guncar, G.; Turk, D. Inhibitory fragment from the p41 form of invariant chain can regulate activity of cysteine cathepsins in antigen presentation (2008), J. Biol. Chem., 283, 14453-14460.
[Beavers 2008] Beavers, M.P.; Myers, M.C.; Shah, P.P.; Purvis, J.E.; Diamond, S.L.; Cooperman, B.S.; Huryn, D.M.; Smith, A.B. Molecular docking of cathepsin L inhibitors in the binding site of papain (2008), J. Chem. Inf. Model., 48, 1464-1472.
[Hill 2009] Hill, J.J.; Moreno, M.J.; Lam, J.C.; Haqqani, A.S.; Kelly, J.F. Identification of secreted proteins regulated by cAMP in glioblastoma cells using glycopeptide capture and label-free quantification (2009), Proteomics, 9, 535-549.
[Diederich 2008] Diederich, S.; Thiel, L.; Maisner, A. Role of endocytosis and cathepsin-mediated activation in Nipah virus entry (2008), Virology, 375, 391-400.
[Sevenich 2010] Sevenich, L.; Hagemann, S.; Stoeckle, C.; Tolosa, E.; Peters, C.; Reinheckel, T. Expression of human cathepsin L or human cathepsin V in mouse thymus mediates positive selection of T helper cells in cathepsin L knock-out mice (2010), Biochimie, 92, 1674-1680.
[Coppini 2010] Coppini, L.P.; Barros, N.M.; Oliveira, M.; Hirata, I.Y.; Alves, M.F.; Paschoalin, T.; Assis, D.M.; Juliano, M.A.; Puzer, L.; Broemme, D.; Carmona, A.K. Plasminogen hydrolysis by cathepsin S and identification of derived peptides as selective substrate for cathepsin V and cathepsin L inhibitor (2010), Biol. Chem., 391, 561-570.
[Song 2010] Song, G.; Bailey, D.W.; Dunlap, K.A.; Burghardt, R.C.; Spencer, T.E.; Bazer, F.W.; Johnson, G.A. Cathepsin B, cathepsin L, and cystatin C in the porcine uterus and placenta: potential roles in endometrial/placental remodeling and in fluid-phase transport of proteins secreted by uterine epithelia across placental areolae (2010), Biol. Reprod., 82, 854-864.
[Huryn 2009] Huryn, D.M.; Smith, A.B. The identification, characterization and optimization of small molecule probes of cysteine proteases: experiences of the Penn center for molecular discovery with cathepsin B and cathepsin L (2009), Curr. Top. Med. Chem., 9, 1206-1216.
[Fontanesi 2010] Fontanesi, L.; Speroni, C.; Buttazzoni, L.; Scotti, E.; Costa, L.N.; Davoli, R.; Russo, V. Association between cathepsin L (CTSL) and cathepsin S (CTSS) polymorphisms and meat production and carcass traits in Italian Large White pigs (2010), Meat Sci., 85, 331-338.
[See 2009] See, V.; Free, P.; Cesbron, Y.; Nativo, P.; Shaheen, U.; Rigden, D.J.; Spiller, D.G.; Fernig, D.G.; White, M.R.; Prior, I.A.; Brust, M.; Lounis, B.; Levy, R. Cathepsin L digestion of nanobioconjugates upon endocytosis (2009), ACS Nano, 3, 2461-2468.
[Shimada 2010] Shimada, N.; Ohno-Matsui, K.; Iseki, S.; Koike, M.; Uchiyama, Y.; Wang, J.; Yoshida, T.; Sato, T.; Peters, C.; Mochizuki, M.; Morita, I. Cathepsin L in bone marrow-derived cells is required for retinal and choroidal neovascularization (2010), Am. J. Pathol., 176, 2571-2580.
[Zheng 2009] Zheng, X.; Chu, F.; Chou, P.; Gallati, C.; Dier, U.; Mirkin, B.; Mousa, S.; Rebbaa, A. Cathepsin L inhibition suppresses drug resistance in vitro and in vivo: A putative mechanism (2009), Am. J. Physiol. Cell Physiol., 296, C65-C74.
[Ahn 2010] Ahn, S.J.; Sung, J.H.; Kim, N.Y.; Lee, A.R.; Jeon, S.J.; Lee, J.S.; Kim, J.K.; Chung, J.K.; Lee, H.H. Molecular cloning, expression, and characterization of cathepsin L from mud loach (Misgurnus mizolepis) (2010), Appl. Biochem. Biotechnol., 162, 1858-1871.
[Hsu 2009] Hsu, K.F.; Wu, C.L.; Huang, S.C.; Wu, C.M.; Hsiao, J.R.; Yo, Y.T.; Chen, Y.H.; Shiau, A.L.; Chou, C.Y. Cathepsin L mediates resveratrol-induced autophagy and apoptotic cell death in cervical cancer cells (2009), Autophagy, 5, 451-460.
[Ueno 2009] Ueno, T.; Takahashi, K. A cathepsin L-specific inhibitor preferentially inhibits degradation of autophagosomal LC3 and GABARAP in HeLa and Huh-7 cells (2009), Autophagy, 5, 878-879.
[Yamazaki 2010] Yamazaki, Y.; Kamei, Y.; Sugita, S.; Akaike, F.; Kanai, S.; Miura, S.; Hirata, Y.; Troen, B.R.; Kitamura, T.; Nishino, I.; Suganami, T.; Ezaki, O.; Ogawa, Y. The cathepsin L gene is a direct target of FOXO1 in skeletal muscle (2010), Biochem. J., 427, 171-178.
[Fortenberry 2010] Fortenberry, Y.M.; Brandal, S.; Bialas, R.C.; Church, F.C. Protein C inhibitor regulates both cathepsin L activity and cell-mediated tumor cell migration (2010), Biochim. Biophys. Acta, 1800, 580-590.
[Schilling 2009] Schilling, K.; Körner, A.; Sehmisch, S.; Kreusch, A.; Kleint, R.; Benedix, Y.; Schlabrakowski, A.; Wiederanders, B. Selectivity of propeptide-enzyme interaction in cathepsin L-like cysteine proteases (2009), Biol. Chem., 390, 167-174.
[Leto 2010] Leto, G.; Sepporta, M.V.; Crescimanno, M.; Flandina, C.; Tumminello, F.M. Cathepsin L in metastatic bone disease: therapeutic implications (2010), Biol. Chem., 391, 655-664.
[Visone 2009] Visone, T.; Charron, M.; Wright, W.W. Activation and repression domains within the promoter of the rat cathepsin L gene orchestrate sertoli cell-specific and stage-specific gene transcription in transgenic mice (2009), Biol. Reprod., 81, 571-579.
[Asaad 2009] Asaad, N.; Bethel, P.A.; Coulson, M.D.; Dawson, J.E.; Ford, S.J.; Gerhardt, S.; Grist, M.; Hamlin, G.A.; James, M.J.; Jones, E.V.; Karoutchi, G.I.; Kenny, P.W.; Morley, A.D.; Oldham, K.; Rankine, N.; Ryan, D.; Wells, S.L.; Wood, L.; Augustin, M.; Krapp, S.; Simader, H.; Steinbacher, S. Dipeptidyl nitrile inhibitors of Cathepsin L (2009), Bioorg. Med. Chem. Lett., 19, 4280-4283.
[Kishore Kumar 2010] Kishore Kumar, G.D.; Chavarria, G.E.; Charlton-Sevcik, A.K.; Arispe, W.M.; Macdonough, M.T.; Strecker, T.E.; Chen, S.E.; Siim, B.G.; Chaplin, D.J.; Trawick, M.L.; Pinney, K.G. Design, synthesis, and biological evaluation of potent thiosemicarbazone based cathepsin L inhibitors (2010), Bioorg. Med. Chem. Lett., 20, 1415-1419.
[Fei 2009] Fei, X.F.; Qin, Z.H.; Xiang, B.; Li, L.Y.; Han, F.; Fukunaga, K.; Liang, Z.Q. Olomoucine inhibits cathepsin L nuclear translocation, activates autophagy and attenuates toxicity of 6-hydroxydopamine (2009), Brain Res., 1264, 85-97.
[Almaguel 2010] Almaguel, F.G.; Liu, J.W.; Pacheco, F.J.; De Leon, D.; Casiano, C.A.; De Leon, M. Lipotoxicity-mediated cell dysfunction and death involve lysosomal membrane permeabilization and cathepsin L activity (2010), Brain Res., 1318, 133-143.
[Martinez 2010] Martinez, O.; Johnson, J.; Manicassamy, B.; Rong, L.; Olinger, G.G.; Hensley, L.E.; Basler, C.F. Zaire Ebola virus entry into human dendritic cells is insensitive to cathepsin L inhibition (2010), Cell. Microbiol., 12, 148-157.
[Biswas 2009] Biswas, N.; Rodriguez-Flores, J.L.; Courel, M.; Gayen, J.R.; Vaingankar, S.M.; Mahata, M.; Torpey, J.W.; Taupenot, L.; OConnor, D.T.; Mahata, S.K. Cathepsin L colocalizes with chromogranin a in chromaffin vesicles to generate active peptides (2009), Endocrinology, 150, 3547-3557.
[Klose 2010] Klose, A.; Wilbrand-Hennes, A.; Brinckmann, J.; Hunzelmann, N. Alternate trafficking of cathepsin L in dermal fibroblasts induced by UVA radiation (2010), Exp. Dermatol., 19, e117-e123.
[Xu 2009] Xu, X.; Yuan, G.; Liu, W.; Zhang, Y.; Chen, W. Expression of cathepsin L in nasopharyngeal carcinoma and its clinical significance (2009), Exp. Oncol., 31, 102-105.
[Meemon 2010] Meemon, K.; Khawsuk, W.; Sriburee, S.; Meepool, A.; Sethadavit, M.; Sansri, V.; Wanichanon, C.; Sobhon, P. Fasciola gigantica: histology of the digestive tract and the expression of cathepsin L (2010), Exp. Parasitol., 125, 371-379.
[Zeeuwen 2010] Zeeuwen, P.L.; van Vlijmen-Willems, I.M.; Cheng, T.; Rodijk-Olthuis, D.; Hitomi, K.; Hara-Nishimura, I.; John, S.; Smyth, N.; Reinheckel, T.; Hendriks, W.J.; Schalkwijk, J. The cystatin M/E-cathepsin L balance is essential for tissue homeostasis in epidermis, hair follicles, and cornea (2010), FASEB J., 24, 3744-3755.
[Cardenas-Lopez 2009] Cardenas-Lopez, J.; Haard, N. Identification of a cysteine proteinase from Jumbo squid (Dosidicus gigas) hepatopancreas as cathepsin L (2009), Food Chem., 112, 442-447.
[Wartmann 2010] Wartmann, T.; Mayerle, J.; Kaehne, T.; Sahin-Toth, M.; Ruthenbuerger, M.; Matthias, R.; Kruse, A.; Reinheckel, T.; Peters, C.; Weiss, F.U.; Sendler, M.; Lippert, H.; Schulz, H.U.; Aghdassi, A.; Dummer, A.; Teller, S.; Halangk, W.; Lerch, M.M. Cathepsin L inactivates human trypsinogen, whereas cathepsin L-deletion reduces the severity of pancreatitis in mice (2010), Gastroenterology, 138, 726-737.
[Konjar 2010] Konjar, S.; Sutton, V.R.; Hoves, S.; Repnik, U.; Yagita, H.; Reinheckel, T.; Peters, C.; Turk, V.; Turk, B.; Trapani, J.A.; Kopitar-Jerala, N. Human and mouse perforin are processed in part through cleavage by the lysosomal cysteine proteinase cathepsin L (2010), Immunology, 131, 257-267.
[Larson 2009] Larson, E.T.; Parussini, F.; Huynh, M.H.; Giebel, J.D.; Kelley, A.M.; Zhang, L.; Bogyo, M.; Merritt, E.A.; Carruthers, V.B. Toxoplasma gondii cathepsin L is the primary target of the invasion-inhibitory compound morpholinurea-leucyl-homophenyl-vinyl sulfone phenyl (2009), J. Biol. Chem., 284, 26839-26850.
[Ceru 2010] Ceru, S.; Konjar, S.; Maher, K.; Repnik, U.; Krizaj, I.; Bencina, M.; Renko, M.; Nepveu, A.; Zerovnik, E.; Turk, B.; Kopitar-Jerala, N. Stefin B interacts with histones and cathepsin L in the nucleus (2010), J. Biol. Chem., 285, 10078-10086.
[Higgins 2010] Higgins, W.J.; Fox, D.M.; Kowalski, P.S.; Nielsen, J.E.; Worrall, D.M. Heparin enhances serpin inhibition of the cysteine protease cathepsin L (2010), J. Biol. Chem., 285, 3722-3729.
[Puchi 2010] Puchi, M.; Garcia-Huidobro, J.; Cordova, C.; Aguilar, R.; Dufey, E.; Imschenetzky, M.; Bustos, P.; Morin, V. A new nuclear protease with cathepsin L properties is present in Hela and Caco-2 cells (2010), J. Cell. Biochem., 111, 1099-1106.
[Villa-Mancera 2011] Villa-Mancera, A.; Quiroz-Romero, H.; Correa, D.; Alonso, R.A. Proteolytic activity in Fasciola hepatica is reduced by the administration of cathepsin L mimotopes (2011), J. Helminthol., 85, 51-55.
[Shenoy 2009] Shenoy, R.T.; Chowdhury, S.F.; Kumar, S.; Joseph, L.; Purisima, E.O.; Sivaraman, J. A combined crystallographic and molecular dynamics study of cathepsin L retrobinding inhibitors (2009), J. Med. Chem., 52, 6335-6346.
[Gibbons 2009] Gibbons, A.; McElvaney, N.; Taggart, C.; Cryan, S. Delivery of rSLPI in a liposomal carrier for inhalation provides protection against cathepsin L degradation (2009), J. Microencapsul., 26, 513-522.
[Hu 2010] Hu, Y.; Morioka, K.; Itoh, Y. Participation of cysteine protease cathepsin L in the gel disintegration of red bulleye (Priacanthus macracanthus) surimi gel paste (2010), J. Sci. Food Agric., 90, 370-375.
[Hood 2010] Hood, C.L.; Abraham, J.; Boyington, J.C.; Leung, K.; Kwong, P.D.; Nabel, G.J. Biochemical and structural characterization of cathepsin L-processed Ebola virus glycoprotein: implications for viral entry and immunogenicity (2010), J. Virol., 84, 2972-2982.
[Lankelma 2010] Lankelma, J.M.; Voorend, D.M.; Barwari, T.; Koetsveld, J.; Van der Spek, A.H.; De Porto, A.P.; Van Rooijen, G.; Van Noorden, C.J. Cathepsin L, target in cancer treatment? (2010), Life Sci., 86, 225-233.
[Urbanelli 2010] Urbanelli, L.; Trivelli, F.; Ercolani, L.; Sementino, E.; Magini, A.; Tancini, B.; Franceschini, R.; Emiliani, C. Cathepsin L increased level upon Ras mutants expression: the role of p38 and p44/42 MAPK signaling pathways (2010), Mol. Cell. Biochem., 343, 49-57.
[Minokadeh 2010] Minokadeh, A.; Funkelstein, L.; Toneff, T.; Hwang, S.R.; Beinfeld, M.; Reinheckel, T.; Peters, C.; Zadina, J.; Hook, V. Cathepsin L participates in dynorphin production in brain cortex, illustrated by protease gene knockout and expression (2010), Mol. Cell. Neurosci., 43, 98-107.
[Parussini 2010] Parussini, F.; Coppens, I.; Shah, P.P.; Diamond, S.L.; Carruthers, V.B. Cathepsin L occupies a vacuolar compartment and is a protein maturase within the endo/exocytic system of Toxoplasma gondii (2010), Mol. Microbiol., 76, 1340-1357.
[Shah 2010] Shah, P.P.; Wang, T.; Kaletsky, R.L.; Myers, M.; Puvis, J.E.; Jing, H.; Huryn, D.M.; Greenbaum, D.C.; Smith, A.B.; Bates, P.; Diamond, S.L. A small molecule oxocarbazate inhibitor of human cathepsin L blocks SARS and Ebola pseudotype virus infection into HEK 293T cells (2010), Mol. Pharmacol., 78, 319-324.
[Dennemaerker 2010] Dennemaerker, J.; Lohmueller, T.; Mayerle, J.; Tacke, M.; Lerch, M.M.; Coussens, L.M.; Peters, C.; Reinheckel, T. Deficiency for the cysteine protease cathepsin L promotes tumor progression in mouse epidermis (2010), Oncogene, 29, 1611-1621.
[Rodrigues 2010] Rodrigues, A.C.; Garcia, H.A.; Ortiz, P.A.; Cortez, A.P.; Martinkovic, F.; Paiva, F.; Batista, J.S.; Minervino, A.H.; Campaner, M.; Pral, E.M.; Alfieri, S.C.; Teixeira, M.M. Cysteine proteases of Trypanosoma (Megatrypanum) theileri: Cathepsin L-like gene sequences as targets for phylogenetic analysis, genotyping diagnosis (2010), Parasitol. Int., 59, 318-325.
[Beinfeld 2009] Beinfeld, M.C.; Funkelstein, L.; Foulon, T.; Cadel, S.; Kitagawa, K.; Toneff, T.; Reinheckel, T.; Peters, C.; Hook, V. Cathepsin L plays a major role in cholecystokinin production in mouse brain cortex and in pituitary AtT-20 cells: protease gene knockout and inhibitor studies (2009), Peptides, 30, 1882-1891.
[Sansanwal 2010] Sansanwal, P.; Shukla, A.A.; Das, T.K.; Chauhan, S.S. Truncated human cathepsin L, encoded by a novel splice variant, exhibits altered subcellular localization and cytotoxicity (2010), Protein Pept. Lett., 17, 238-245.
[Yamaguchi 2009] Yamaguchi, M.; Tahara, Y.; Makino, T.; Shimizu, T.; Date, A. Comparison of cathepsin L activity in cheek and forearm stratum corneum in young female adults (2009), Skin Res. Technol., 15, 370-375.
[Yoshii 2009] Yoshii, H.; Kamiyama, H.; Minematsu, K.; Goto, K.; Mizota, T.; Oishi, K.; Katunuma, N.; Yamamoto, N.; Kubo, Y. Cathepsin L is required for ecotropic murine leukemia virus infection in NIH3T3 cells (2009), Virology, 394, 227-234.
[Diederich 2009] Diederich, S.; Dietzel, E.; Maisner, A. Nipah virus fusion protein: influence of cleavage site mutations on the cleavability by cathepsin L, trypsin and furin (2009), Virus Res., 145, 300-306.
[Savalas 2011] Savalas, L.R.; Gasnier, B.; Damme, M.; Luebke, T.; Wrocklage, C.; Debacker, C.; Jezegou, A.; Reinheckel, T.; Hasilik, A.; Saftig, P.; Schroeder, B. Disrupted in renal carcinoma 2 (DIRC2), a novel transporter of the lysosomal membrane, is proteolytically processed by cathepsin L (2011), Biochem. J., 439, 113-128.
[Costa 2012] Costa, T.F.; Reis, F.C.; Lima, A.P. Substrate inhibition and allosteric regulation by heparan sulfate of Trypanosoma brucei cathepsin L (2012), Biochim. Biophys. Acta, 1824, 493-501.
[Hook 2012] Hook, V.; Funkelstein, L.; Wegrzyn, J.; Bark, S.; Kindy, M.; Hook, G. Cysteine cathepsins in the secretory vesicle produce active peptides: Cathepsin L generates peptide neurotransmitters and cathepsin B produces beta-amyloid of Alzheimers disease (2012), Biochim. Biophys. Acta, 1824, 89-104.
[Norbury 2011] Norbury, L.J.; Beckham, S.; Pike, R.N.; Grams, R.; Spithill, T.W.; Fecondo, J.V.; Smooker, P.M. Adult and juvenile Fasciola cathepsin L proteases: different enzymes for different roles (2011), Biochimie, 93, 604-611.
[Li 2010] Li, W.W.; Jin, X.K.; He, L.; Jiang, H.; Gong, Y.N.; Xie, Y.N.; Wang, Q. Molecular cloning, characterization, expression and activity analysis of cathepsin L in Chinese mitten crab, Eriocheir sinensis (2010), Fish Shellfish Immunol., 29, 1010-1018.
[Shenoy 2011] Shenoy, R.T.; Sivaraman, J. Structural basis for reversible and irreversible inhibition of human cathepsin L by their respective dipeptidyl glyoxal and diazomethylketone inhibitors (2011), J. Struct. Biol., 173, 14-19.
[Adams-Cioaba 2011] Adams-Cioaba, M.A.; Krupa, J.C.; Xu, C.; Mort, J.S.; Min, J. Structural basis for the recognition and cleavage of histone H3 by cathepsin L (2011), Nat. Commun., 2, 197.
[Janoir 2007] Janoir, C.; Pechine, S.; Grosdidier, C.; Collignon, A. Cwp84, a surface-associated protein of Clostridium difficile, is a cysteine protease with degrading activity on extracellular matrix proteins (2007), J. Bacteriol., 189, 7174-7180.
[ChapetonMontes 2011] ChapetonMontes, D.; Candela, T.; Collignon, A.; Janoir, C. Localization of the Clostridium difficile cysteine protease Cwp84 and insights into its maturation process (2011), J. Bacteriol., 193, 5314-5321.
[Sansri 2013] Sansri, V.; Changklungmoa, N.; Chaichanasak, P.; Sobhon, P.; Meemon, K. Molecular cloning, characterization and functional analysis of a novel juvenile-specific cathepsin L of Fasciola gigantica (2013), Acta Trop., 128, 76-84.
[Legowska 2014] Legowska, M.; Wysocka, M.; Burster, T.; Pikula, M.; Rolka, K.; Lesner, A. Ultrasensitive internally quenched substrates of human cathepsin L (2014), Anal. Biochem., 466, 30-37.
[Torkar 2013] Torkar, A.; Lenarcic, B.; Lah, T.; Dive, V.; Devel, L. Identification of new peptide amides as selective cathepsin L inhibitors: the first step towards selective irreversible inhibitors? (2013), Bioorg. Med. Chem. Lett., 23, 2968-2973.
[Lee 2012] Lee, A.R.; Bak, H.J.; Kim, N.Y.; Kim, M.S.; Go, H.J.; Han, J.W.; Ahn, S.J.; Park, N.G.; Chung, J.K.; Lee, H.H. Cloning, heterologous expression, and enzymatic characterization of cathepsin L from starfish (Asterina pectinifera) (2012), Biosci. Biotechnol. Biochem., 76, 2342-2346.
[Ramalho 2014] Ramalho, S.D.; De Sousa, L.R.; Nebo, L.; Maganhi, S.H.; Caracelli, I.; Zukerman-Schpector, J.; Lima, M.I.; Alves, M.F.; Da Silva, M.F.; Fernandes, J.B.; Vieira, P.C. Triterpenoids as novel natural inhibitors of human cathepsin L (2014), Chem. Biodivers., 11, 1354-1363.
[Pietra 2014] Pietra, D.; Borghini, A.; Ricci, C.; Bianucci, A.M. Enzyme kinetics studies on 29-kDa human liver cathepsin L (2014), Chem. Biol. Drug Des., 84, 648-658.
[Hu 2014] Hu, X.; Hu, X.; Hu, B.; Wen, C.; Xie, Y.; Wu, D.; Tao, Z.; Li, A.; Gao, Q. Molecular cloning and characterization of cathepsin L from freshwater mussel, Cristaria plicata (2014), Fish Shellfish Immunol., 40, 446-454.
[Zhong 2012] Zhong, C.; Cai, Q.; Liu, G.; Sun, L.; Hara, K.; Su, W.; Cao, M. Purification and characterisation of cathepsin L from the skeletal muscle of blue scad (Decapterus maruadsi) and comparison of its role with myofibril-bound serine proteinase in the degradation of myofibrillar proteins (2012), Food Chem., 133, 1560-1568.
[Steverding 2012] Steverding, D.; Sexton, D.W.; Wang, X.; Gehrke, S.S.; Wagner, G.K.; Caffrey, C.R. Trypanosoma brucei: chemical evidence that cathepsin L is essential for survival and a relevant drug target (2012), Int. J. Parasitol., 42, 481-488.
[Waniek 2012] Waniek, P.; Pacheco Costa, J.; Jansen, A.; Costa, J.; Araujo, C. Cathepsin L of Triatoma brasiliensis (Reduviidae, Triatominae): Sequence characterization, expression pattern and zymography (2012), J. Insect Physiol., 58, 178-187.
[Li 2012] Li, Y.; Huang, Y.; Hu, X.; Liu, X.; Ma, C.; Zhao, J.; Wu, Z.; Xu, J.; Yu, X. 41.5-kDa Cathepsin L protease from Clonorchis sinensis: expression, characterization, and serological reactivity of one excretory-secretory antigen (2012), Parasitol. Res., 111, 673-680.
[Wang 2013] Wang, Y.R.; Qin, S.; Han, R.; Wu, J.C.; Liang, Z.Q.; Qin, Z.H.; Wang, Y. Cathepsin L plays a role in quinolinic acid-induced NF-?b activation and excitotoxicity in rat striatal neurons (2013), PLoS ONE, 8, e75702.
[Sansri 2015] Sansri, V.; Meemon, K.; Changklungmoa, N.; Kueakhai, P.; Chantree, P.; Chaichanasak, P.; Lorsuwannarat, N.; Itagaki, T.; Sobhon, P. Protection against Fasciola gigantica infection in mice by vaccination with recombinant juvenile-specific cathepsin L (2015), Vaccine, 33, 1596-1601.
[Shivanna 2014] Shivanna, V.; Kim, Y.; Chang, K.O. Endosomal acidification and cathepsin L activity is required for calicivirus replication (2014), Virology, 464-465, 287-295.
[Tamhane 2016] Tamhane, T.; Lllukkumbura, R.; Lu, S.; Maelandsmo, G.M.; Haugen, M.H.; Brix, K. Nuclear cathepsin L activity is required for cell cycle progression of colorectal carcinoma cells (2016), Biochimie, 122, 208-218 .
[Dana 2019] Dana, D.; Garcia, J.; Bhuiyan, A.I.; Rathod, P.; Joo, L.; Novoa, D.A.; Paroly, S.; Fath, K.R.; Chang, E.J.; Pathak, S.K. Cell penetrable, clickable and tagless activity-based probe of human cathepsin L (2019), Bioorg. Chem., 85, 505-514 .
[Parker 2015] Parker, E.N.; Song, J.; Kishore Kumar, G.D.; Odutola, S.O.; Chavarria, G.E.; Charlton-Sevcik, A.K.; Strecker, T.E.; Barnes, A.L.; Sudhan, D.R.; Wittenborn, T.R.; Siemann, D.W.; Horsman, M.R.; Chaplin, D.J.; Trawick, M.L.; Pinney, K.G. Synthesis and biochemical evaluation of benzoylbenzophenone thiosemicarbazone analogues as potent and selective inhibitors of cathepsin L (2015), Bioorg. Med. Chem., 23, 6974-6992 .
[Luo 2019] Luo, H.; Tie, L.; Cao, M.; Hunter, A.K.; Pabst, T.M.; Du, J.; Field, R.; Li, Y.; Wang, W.K. Cathepsin L causes proteolytic cleavage of chinese-hamster-ovary cell expressed proteins during processing and storage identification, characterization, and mitigation (2019), Biotechnol. Prog., 35, e2732 .
[Jefferson 2016] Jefferson, T.; McShan, D.; Warfield, J.; Ogungbe, I.V. Screening and identification of inhibitors of Trypanosoma brucei cathepsin L with antitrypanosomal activity (2016), Chem. Biol. Drug Des., 87, 154-158 .
[Pranjol 2019] Pranjol, M.Z.I.; Gutowski, N.J.; Hannemann, M.; Whatmore, J.L. Cathepsin L induces proangiogenic changes in human omental microvascular endothelial cells via activation of the ERK1/2 pathway (2019), Curr. Cancer Drug Targets, 19, 231-242 .
[de Sousa 2015] de Sousa, L.R.; Wu, H.; Nebo, L.; Fernandes, J.B.; da Silva, M.F.; Kiefer, W.; Schirmeister, T.; Vieira, P.C. Natural products as inhibitors of recombinant cathepsin L of Leishmania mexicana (2015), Exp. Parasitol., 156, 42-48 .
[Korenc 2015] Korenc, M.; Lenarcic, B.; Novinec, M. Human cathepsin L, a papain-like collagenase without proline specificity (2015), FEBS J., 282, 4328-4340 .
[Sosnowski 2016] Sosnowski, P.; Turk, D. Caught in the act the crystal structure of cleaved cathepsin L bound to the active site of cathepsin L (2016), FEBS Lett., 590, 1253-1261 .
[Shen 2015] Shen, J.D.; Cai, Q.F.; Yan, L.J.; Du, C.H.; Liu, G.M.; Su, W.J.; Ke, C.; Cao, M.J. Cathepsin L is an immune-related protein in Pacific abalone (Haliotis discus hannai) - purification and characterization (2015), Fish Shellfish Immunol., 47, 986-995 .
[Yang 2017] Yang, C.; Lin, X.W.; Xu, W.H. Cathepsin L participates in the remodeling of the midgut through dissociation of midgut cells and activation of apoptosis via caspase-1 (2017), Insect Biochem. Mol. Biol., 82, 21-30 .
[Cao 2017] Cao, Y.; Liu, X.; Li, Y.; Lu, Y.; Zhong, H.; Jiang, W.; Chen, A.F.; Billiar, T.R.; Yuan, H.; Cai, J. Cathepsin L activity correlates with proteinuria in chronic kidney disease in humans (2017), Int. Urol. Nephrol., 49, 1409-1417 .
[Ma 2019] Ma, C.; Liang, K.; Tang, L.; He, S.; Liu, X.; He, M.; Li, Y. Identification and characteristics of a cathepsin L-like cysteine protease from Clonorchis sinensis (2019), Parasitol. Res., 118, 829-835 .
[Hernandez Alvarez 2015] Hernandez Alvarez, L.; Naranjo Feliciano, D.; Hernandez Gonzalez, J.E.; de Oliveira Soares, R.O.; Barreto Gomes, D.E.; Pascutti, P.G. Insights into the Interactions of Fasciola hepatica cathepsin L3 with a substrate and potential novel inhibitors through in silico approaches (2015), PLoS Negl. Trop. Dis., 9, e0003759 .
[BRENDA reference 755110] BRENDA reference 755110 
[Leon-Janampa 2019] Leon-Janampa, N.; Liendo, R.; Gilman, R.H.; Padilla, C.; Garcia, H.H.; Gonzales, A.; Sheen, P.; Pajuelo, M.J.; Zimic, M.; Zimic, M. Characterization of a novel cathepsin L-like protease from Taenia solium metacestodes for the immunodiagnosis of porcine cysticercosis (2019), Vet. Parasitol., 267, 9-16 .